RHEA:87095: (2E,9Z)-eicosadienoyl-CoA + H2O = (3R)-hydroxy-(9Z)-eicosenoyl-CoA

Left side:
- (2E,9Z)-eicosadienoyl-CoA [(2E,9Z)-icosadi-2,9-enoyl-CoA(4−)]: CHEBI:232892; formula C41H66N7O17P3S, charge -4; SMILES CCCCCCCCCC/C=C\CCCCC/C=C/C(=O)SCCNC(=O)CCNC(=O)[C@H](O)C(C)(C)COP(=O)([O-])OP(=O)([O-])OC[C@H]1O[C@@H](n2cnc3c(N)ncnc32)[C@H](O)[C@@H]1OP(=O)([O-])[O-]
- H2O [water]: CHEBI:15377; formula H2O, charge 0; SMILES O
Right side:
- (3R)-hydroxy-(9Z)-eicosenoyl-CoA [(3R,9Z)-hydroxyicos-9-enoyl-CoA(4−)]: CHEBI:235451; formula C41H68N7O18P3S, charge -4; SMILES CCCCCCCCCC/C=C\CCCCC[C@@H](O)CC(=O)SCCNC(=O)CCNC(=O)[C@H](O)C(C)(C)COP(=O)([O-])OP(=O)([O-])OC[C@H]1O[C@@H](n2cnc3c(N)ncnc32)[C@H](O)[C@@H]1OP(=O)([O-])[O-]
Reaction SMILES (left to right): CCCCCCCCCC/C=C\CCCCC/C=C/C(=O)SCCNC(=O)CCNC(=O)[C@H](O)C(C)(C)COP(=O)([O-])OP(=O)([O-])OC[C@H]1O[C@@H](N2C=NC3=C2N=CN=C3N)[C@H](O)[C@@H]1OP(=O)([O-])[O-].[H]O[H]>>CCCCCCCCCC/C=C\CCCCC[C@@H](O)CC(=O)SCCNC(=O)CCNC(=O)[C@H](O)C(C)(C)COP(=O)([O-])OP(=O)([O-])OC[C@H]1O[C@@H](N2C=NC3=C2N=CN=C3N)[C@H](O)[C@@H]1OP(=O)([O-])[O-]
Status: preliminary, chemically balanced.
Comment: Inferred from experimental evidence in parent RHEA:78931.
Specific form of: a long-chain (3R)-hydroxyacyl-CoA = a long-chain (2E)-enoyl-CoA + H2O (RHEA:78931)

Enzymes curated in Swiss-Prot (3 proteins, 3 organisms):
- Homo sapiens (Human): HSD17B4, Peroxisomal multifunctional enzyme type 2 (P51659; physiological direction left-to-right; curator inference; PMID:15060085)
- Mus musculus (Mouse): Hsd17b4, Peroxisomal multifunctional enzyme type 2 (P51660; physiological direction left-to-right; by similarity)
- Rattus norvegicus (Rat): Hsd17b4, Peroxisomal multifunctional enzyme type 2 (P97852; physiological direction left-to-right; by similarity)

Literature: PMID:7042878, PMID:34532
